casbene biosynthesis

Organisms with evidence: Ricinus communis
Source: MetaCyc

Reaction steps:
1. geranylgeranyl diphosphate => diphosphate + casbene (EC 4.2.3.8; CASBENE-SYNTHASE-RXN)
   enzyme: casbene synthase [Ricinus communis], encoded by cs (RCOM_1574350)
   enzyme: casbene synthetase, gene not recorded

Genes (1): cs

Identifier: PWY-6304
Pathway class: Diterpenoid Biosynthesis
Linked pathways: geranylgeranyl diphosphate -> geranylgeranyl diphosphate biosynthesis
Expected taxonomic range: Euphorbiaceae; Ricinus
